# CDH11
Type: protein
Organism: Homo sapiens
Identifier: P55287
Protein name: Cadherin-11

Targets:
1. CDH11 up-regulates the activity of CTNNB1 by binding. PMID 21255999
2. CDH11 up-regulates the activity of α-Catenin (protein family) by binding. PMID 10029089
3. CDH11 acts, with unknown effect, on CTNNA1 by binding. PMID 10029089
4. CDH11 acts, with unknown effect, on CTNNB1 by binding. PMID 10029089